The Artificial Lipoid-supported Anion Porin Ensemble (ALAPE) Family (TC 1.D.175)

Transporter Classification Database family. Class 1: Channels/Pores; subclass 1.D: Non-Ribosomally Synthesized Channels.

The Artificial Lipoid-supported Anion Porin Ensemble (ALAPE) Family By modeling an artificial lipoid-supported porin ensemble, Chen et al. 2022 explored and established the electochemiluminescence (ECL) potency in profiling ion-channel activities. A lipophilic hollowed construct dubbed ZnPC was made out of the dynamic covalent chemistry, and its unique geometry was characterized that configured stoichiometric ECL-emissive units in a cubic stance, while the aliphatic vertices of ZnPC helped it safely snorkel and steadily irradiate in a biofilm fusion. After expounding basic ECL properties, the brightness was traced out in response to halogen contents that was lit up by F-/Cl- but down by Br-/I-. The overall pattern fitted the Langmuir isotherm, from which the membrane-binding strengths of the four were analyzed, compared, and collaterally examined in impedimetrics. One could derive anionic transmembrane kinetics from the time-dependent ECL statistics that pinpointed the ECL signaling via the nanocage-directed mass-transfer pathway. More data mining unveiled an ECL-featured Hofmeister series and the thermodynamic governing force behind all scenes. Finally, combining with halide-selective fluorometry, the synthetic conduit was identified as an ECL symporter. Thus, a novel ECL model for the evaluation of life-mimicking membrane permeation is available. It might intrigue the outreach of ECL applications in the measurement of diverse surface-confined transient scenarios, e.g., in vitro gated ion or molecule trafficking, which used to be handled by nanopore and electrofluorochromic assays (Chen et al. 2022).